 glycerone kinase (dihydroxyacetone kinase, DAK2, UniProt P43550)

Organism: Saccharomyces cerevisiae S288C
EC: 2.7.1.28; 2.7.1.29

Function:
Catalyzes both the phosphorylation of dihydroxyacetone and of glyceraldehyde.

Reactions catalysed:
Dihydroxyacetone + Adenosine triphosphate => Glycerone phosphate + Adenosine diphosphate